oxaloacetate decarboxylase (Na+ extruding) subunit gamma
KEGG ortholog K01573
Symbol: oadG

Reactions catalysed:
  Oxaloacetate + 2 Sodium cation <=> Pyruvate + CO2 + 2 Sodium cation (R12212)

Pathways:
  Pyruvate metabolism (map00620)
  Metabolic pathways (map01100)

Functional classification:
  KEGG Orthology (KO) > Brite Hierarchies > Protein families: signaling and cellular processes > Transporters
  Transporters > Other transporters > Primary active transporters

Cross-references:
  COG: COG3630
  TC: 3.B.1.1.1 3.B.1.1.6

References:
  Woehlke G et al. Sequence of the sodium ion pump oxaloacetate decarboxylase from Salmonella typhimurium. J Biol Chem 267:22798-803 (1992) PMID:1331067
